Tetracenomycin D3 (cpd09121) in ModelSEED biochemistry

formula C20H11O8, charge -1, mass 379.0; SMILES Cc1c(C(=O)[O-])c(O)cc2cc3c(c(O)c12)C(=O)c1c(O)cc(O)cc1C3=O; InChIKey OXCNORDLEQIUCT-UHFFFAOYSA-M

Synonyms: 3,10,12-trihydroxy-1-methyl-8-oxido-6,11-dioxo-6,11-dihydrotetracene-2-carboxylate; Tcm D3

KEGG C12368; MetaCyc CPD-15532; ChEBI 77990

Formed in:
- Tetracenomycin F1 <=> Tetracenomycin D3 (rxn04532)
- Tetracenomycin D1 => Tetracenomycin D3 (rxn07146)
- O2 + H+ + Tetracenomycin F1 => H2O + Tetracenomycin D3 (rxn39761, EC 1.13.12.21)
Consumed in:
- Tetracenomycin D3 <=> Tetracenomycin B3 (rxn04533)
- Tetracenomycin D3 <=> Tetracenomycin D3 methylester (rxn04541)
- H+ + Tetracenomycin D3 <=> CO2 + Tetracenomycin D1 (rxn04542)
- S-Adenosyl-L-methionine + Tetracenomycin D3 <=> S-Adenosyl-homocysteine + H+ + Tetracenomycin B3 (rxn45857)